Pathway figure: ER stress responses in intratumoural immune cells
Paper: Endoplasmic reticulum stress responses in anticancer immunity. Sung-Min Hwang, et al. Nat Rev Cancer. 2025 Sep;25(9). PMC12486299, F3
Automatic matches of the figure's words to Homo sapiens gene names (unchecked): STAT3, XBP1, PC, ATF4, CCL5, PSAT1, VEGFA, THBS1, SIRPA, EBP, CD4, CTLA4, TIGIT, LAG3, MYC, ATF6, ARG1, FABP5, TAGLN2

Caption: a, Reactive oxygen species (ROS)-driven endoplasmic reticulum (ER) stress in tumour-infiltrating dendritic cells (DCs) leads to potent inositol-requiring enzyme 1 α (IRE1α)–XBP1s activation, causing dysregulated lipogenesis and lipid droplet accumulation that impairs antigen presentation to T cells. Abrogating IRE1α–XBP1s in tumour-infiltrating DCs enhances T cell activation and promotes antitumour immunity in ovarian cancer models. BAT3 deficiency in DCs exacerbates the unfolded protein response (UPR), suppresses co-stimulatory molecule expression and alters metabolic pathways to promote immunosuppression, which can be reversed by disabling IRE1α. Tumour-associated macrophages (TAMs) exhibit ER stress-driven activation of IRE1α–XBP1s, supporting tumour growth through the secretion of interleukin-4 (IL-4), IL-6, vascular endothelial growth factor (VEGFA), tyrosine-protein phosphatase non-receptor type substrate 1 (SIRPA) and thrombospondin 1 (THBS1). Protein kinase RNA-like ER kinase (PERK) activation in TAMs enhances serine biosynthesis by upregulating phosphoserine aminotransferase 1 (PSAT1) and promotes glycolysis through increased glucose transporter 1 (GLUT1) expression, facilitating their immunosuppressive polarization. Deleting IRE1α or PERK in TAMs reprogrammes their phenotype, reducing tumour progression and improving responses to immune checkpoint blockade (ICB). In neutrophils, ER stress activates IRE1α and activating transcription factor 6 (ATF6), reinforcing their pro-tumour phenotype and limiting early T cell responses by upregulating arginase 1 (ARG1) and prostaglandin E2 (PGE2). Deleting IRE1α in neutrophils delays tumour growth and enhances the efficacy of programmed cell death protein 1 (PD1) blockade in primary high-grade serous ovarian cancer models. ER stress also increases Nectin2 and chemokine ligand 5 (CCL5) expression through transcriptional control, which was found to suppress antitumoural T cell responses. In monocytic-myeloid derived suppressor cells (M-MDSCs), PERK preserves mitochondrial DNA integrity, promoting immunosuppression. Ablation of PERK in MDSCs limits phospho-NRF2 antioxidant activity, therefore increasing the levels of ROS. The increased ROS triggers mitochondrial DNA leakage, activating the stimulator of IFN genes (STING) pathway and enhancing antitumour immunity through type I interferon (IFN-I) secretion. Activation of the PERK–ATF4–C/EBP homologous protein (CHOP) axis also upregulates C/EBPβ expression, which induces IL-6 secretion and downstream signal transducer and activator 3 (STAT3) phosphorylation. Phosphorylated STAT3 directly binds to the Arg1 promoter, inducing its expression and thereby regulating MDSC immunosuppressive function. IRE1α–XBP1s activation supports natural killer (NK) cell proliferation and mitochondrial function by upregulating MYC. This process sustains NK cell-mediated tumour control in mouse melanoma models. UPR dysregulation in tumour-associated myeloid cells therefore contributes to reduced antigen presentation, impaired cytotoxicity against cancer cells, increased T cell suppression and resistance to ICB. b, Tumour-induced ER stress provokes aberrant UPR activation in infiltrating T cells, altering their transcriptional, metabolic and functional profiles, ultimately compromising adaptive immunity. Restricted glucose availability or decreased glucose uptake causes persistent ER stress by limiting N-linked glycosylation of ER-resident proteins. This causes constitutive IRE1α–XBP1s signalling in ovarian cancer-infiltrating CD4+ T cells, which dampens glutamine uptake and blunts T cell mitochondrial respiration. In CD8+ T cells, cholesterol and tumour-derived factor uptake induces ER stress through IRE1α–XBP1s signalling (as demonstrated in ovarian tumours). This suppress transgelin 2 (TAGLN2), a cytoskeletal element essential for fatty acid-binding protein 5 (FABP5)-mediated lipid uptake and mitochondrial fatty acid oxidation (FAO), thus promoting T cell dysfunction. This also upregulates immune checkpoint molecule expression, including PD1, T cell immunoglobulin and mucin-domain-containing-3 (TIM3), T cell immunoreceptor with Ig and ITIM domains (TIGIT) and lymphocyte activation gene 3 (LAG3). Taurine deprivation in intratumoural CD8+ T cells activates PERK–ATF4 signalling, also upregulating immune checkpoint molecules, promoting T cell exhaustion. CTLA4, cytotoxic T lymphocyte protein 4; MHC-I, major histocompatibility complex I; PC, phosphatidylcholine; PE, phosphatidylethanolamine; PMN-MDSC, polymorphonuclear myeloid-derived suppressor cell; RIDD, regulated IRE1α-dependent decay
